1,5-Anhydro-D-mannitol (cpd16352) in ModelSEED biochemistry

formula C6H12O5, charge 0, mass 164.0; SMILES OC[C@H]1OC[C@@H](O)[C@@H](O)[C@@H]1O; InChIKey MPCAJMNYNOGXPB-KVTDHHQDSA-N

Synonyms: (2R,3S,4R,5R)-2-(hydroxymethyl)oxane-3,4,5-triol; 1,5-Anhydro-mannitol; 1,5-anhydromannitol

KEGG C16538; MetaCyc CPD-9446; ChEBI 49182

Formed in:
- 1,5-Anhydro-D-mannitol [outside] <=> 1,5-Anhydro-D-mannitol [inside] (rxn29446)
- H+ [outside] + 1,5-Anhydro-D-mannitol [outside] <=> H+ [inside] + 1,5-Anhydro-D-mannitol [inside] (rxn29615)
- H2O [inside] + ATP [inside] + 1,5-Anhydro-D-mannitol [outside] => ADP [inside] + Phosphate [inside] + H+ [inside] + 1,5-Anhydro-D-mannitol [inside] (rxn29759)
Consumed in:
- NADP + 1,5-Anhydro-D-mannitol <=> NADPH + H+ + 1,5-Anhydro-D-fructose (rxn11728, EC 1.1.1.292)
- 1,5-Anhydro-D-mannitol + NAD-P-OR-NOP <=> H+ + 1,5-Anhydro-D-fructose + NADH-P-OR-NOP (rxn16885, EC 1.1.1.292)
- O2 + 1,5-Anhydro-D-mannitol + Reduced-Flavoproteins <=> H2O + H+ + MANNOSE + Oxidized-Flavoproteins (rxn23353, EC 1.14.14.1)
- NAD + 1,5-Anhydro-D-mannitol <=> NADH + H+ + 1,5-Anhydro-D-fructose (rxn35591, EC 1.1.1.292)
- O2 + 1,5-Anhydro-D-mannitol + Reduced flavin <=> H2O + H+ + D-Mannose + Flavin (rxn47594)